# ATP-dependent DNA helicase HMI1, mitochondrial
KEGG ortholog K19781
Symbol: HMI1
EC: 5.6.2.4

Functional classification
- KEGG Orthology (KO) > Brite Hierarchies > Protein families: genetic information processing > Mitochondrial biogenesis
- Enzymes > 5. Isomerases > 5.6  Isomerases altering macromolecular conformation > 5.6.2  Enzymes altering nucleic acid conformation > 5.6.2.4  DNA 3'-5' helicase
- Mitochondrial biogenesis > Mitochondrial DNA transcription, translation, and replication factors > Mitochondrial DNA replication factors > Mitochondrial DNA maintenance factors

Genes in model organisms
- Saccharomyces cerevisiae (budding yeast): HMI1

Cross-references
- GO: 0043140

References
- Sedman T et al. A DNA helicase required for maintenance of the functional mitochondrial genome in Saccharomyces cerevisiae. Mol Cell Biol 20:1816-24 (2000) doi:10.1128/MCB.20.5.1816-1824.2000
